MNXR149004: 20alpha-hydroxycholesterol:oxygen oxidoreductase (side-chain-cleaving)

Reaction: 2 an oxidized adrenodoxin (MNXM1195) + (20R,22R)-20,22-dihydroxycholesterol (MNXM1200) + H2O (WATER) = 20-hydroxycholesterol (MNXM1364606) + 2 H(+) (MNXM1) + O2 (MNXM735438) + 2 a reduced  adrenodoxin (MNXM804)
Mass and charge balanced.
EC numbers: 1.14.15.6 (cholesterol monooxygenase (side-chain-cleaving))

The same reaction in each source database:
- KEGG R04854 (20alpha-hydroxycholesterol:oxygen oxidoreductase (side-chain-cleaving)): 20alpha-Hydroxycholesterol + Oxygen + 2 Reduced adrenal ferredoxin + 2 H+ <=> 20alpha,22beta-Dihydroxycholesterol + H2O + 2 Oxidized adrenal ferredoxin
- ModelSEED rxn11627 (20alpha-Hydroxycholesterol:oxygen oxidoreductase (side-chain-cleaving); R04854): O2 + 2 H+ + 20alpha-Hydroxycholesterol + 2 Reduced adrenodoxin = H2O + 20alpha,22beta-Dihydroxycholesterol + 2 Oxidized adrenodoxin
